CTR9 regulon
Saccharomyces cerevisiae S288C, Gene Ontology annotations (SGD)

Regulator gene: S000005505, Ctr9p

Targets (1):
- SPT5 (S000004470), transcription elongation factor SPT5: target of transcription coregulator activity, physical interaction, PMID 11927560
